Relations of Homo sapiens FTCD in KEGG, through Pathway Commons
The pairs below are inferred automatically from reactions and complexes. Any citations are for those, not for the pair itself.

FTCD catalyses a step that follows the step catalysed by DDO; GGH; GLDC; GMPR; GMPR2; KYAT3; NIT2; OPLAH.
FTCD catalyses a step that precedes the step catalysed by GLDC.